References for The Multidrug Resistance Exporter VanZ (VanZ) Family (TC 2.A.128)

Lai, L., J. Dai, H. Tang, S. Zhang, C. Wu, W. Qiu, C. Lu, H. Yao, H. Fan, and Z. Wu. (2017). Streptococcus suis serotype 9 strain GZ0565 contains a type VII secretion system putative substrate EsxA that contributes to bacterial virulence and a vanZ-like gene that confers resistance to teicoplanin and dalbavancin in Streptococcus agalactiae. Vet Microbiol 205: 26-33.
Woods, E.C., D. Wetzel, M. Mukerjee, and S.M. McBride. (2018). Examination of the Clostridioides (Clostridium) difficile VanZ ortholog, CD1240. Anaerobe. [Epub: Ahead of Print]
Yang, B., Z. Tong, J. Shi, Z. Wang, and Y. Liu. (2023). Bacterial proton motive force as an unprecedented target to control antimicrobial resistance. Med Res Rev. [Epub: Ahead of Print]